The DUF2232 (DUF2232) Family (TC 9.B.263)

Transporter Classification Database family. Class 9: Incompletely Characterized Transport Systems; subclass 9.B: Putative transport proteins. 10 transport systems.

9.B.263.1.1  DUF2232 domain-containing proteinof 317 aas and 8 - 10 TMSs.
  Example: DUF2232 protein of Roseomonas stagni
  Protein: WP_092962568.1 - DUF2232 domain-containing protein - Roseomonas stagni - 8 TMS

9.B.263.1.2  DUF2232 protein of 325 aas and 8 TMSs
  Example: DUF2232 protein of Bradyrhizobium japonicum
  Protein: WP_085402847 - WP_085402847.1 hypothetical protein - Bradyrhizobium japonicum - 8 TMS

9.B.263.1.3  DUF2232 domain-containing protein of 328 aas and 6 - 8 TMSs. The TMSs show a 3 + 3 topology where in both sets of 3, the central TMS is broad and could be two TMSs, giving rise to an 8 TMS protein. This protein interlinks TC subfamilies 9.B.263.1 and 9.B.263.2.
  Example: DUF2232 protein of Rhizobium sp. Leaf371
  Protein: WP_156468100.1 - DUF2232 domain-containing protein - Rhizobium sp. Leaf371 - 6 TMS

9.B.263.2.1  DUF2232 domain-containing protein of 305 aas and 7 or 8 TMSs in a 3 + 4 or 4 + 4 TMS arrangement.
  Example: DUF2232 protein of Peptoniphilus rhinitidis
  Protein: WP_010245768 - WP_010245768.1 DUF2232 domain-containing protein - Peptoniphilus rhinitidis - 7 TMS

9.B.263.2.2  DUF2232 domain-containing protein of 318 aas and 7 or 8 TMSs in a 3 or 4 + 4 TMS arrangement.
  Example: DUF2232 protein of Lucifera butyrica
  Protein: WP_122628452.1 - YybS family protein - Lucifera butyrica - 7 TMS

9.B.263.2.3  DUF2232 domain-containing protein of 308 aas and 8 TMSs in a 4 + 4 TMS arrangement.
  Example: DUF2232 of Proteocatella sphenisci
  Protein: WP_028830328 - WP_028830328.1 DUF2232 domain-containing protein - Proteocatella sphenisci - 8 TMS

9.B.263.2.4  DUF2232 domain-containing protein of 317 aas and 7 TM
  Example: DUF2232 protein of Aminobacterium colombiense
  Protein: WP_013048799.1 - DUF2232 domain-containing protein - Aminobacterium colombiense - 7 TMS

9.B.263.2.5  Uncharacterized protein of 343 aas and 7 TMSs
  Example: UP of Actinobacteria bacterium (groundwater metagenome)
  Protein: KAF0209472.1 - hypothetical protein FD171_197 - Actinobacteria bacterium - 7 TMS

9.B.263.2.6  Uncharacterized protein of 310 aas and 7 TMSs
  Example: UP of Desulfobacter postgatei (oral metagenome)
  Protein: PIE62953.1 - hypothetical protein CSA25_02570 - Desulfobacter postgatei - 7 TMS

9.B.263.2.7  DUF2232 domain-containing protein of 330 aas and 11 TMSs in an 8 + 3 TMS arrangement.
  Example: DUF2232 protein of Candidatus Acididesulfobacter guangdongensis (mine drainage metagenome)
  Protein: RZD16788.1 - DUF2232 domain-containing protein - Candidatus Acididesulfobacter guangdongensis - 11 TMS